Drug: Chloropyramine hydrochloride
KEGG drug D07679
Also called: Avapena (TN)

## Properties
Formula: C16H20ClN3. HCl
Exact mass: 325.1113
Mol weight: 326.26

## Efficacy
Antiallergic, H1 receptor antagonist

## Targets
HRH1

## Pathways of the targets
Calcium signaling pathway (hsa04020)
Neuroactive ligand-receptor interaction (hsa04080)

## Class
Anti-allergic agent
DG01557  Histamine receptor antagonist
DG01482  Histamine receptor H1 antagonist

## Classification
Anatomical Therapeutic Chemical (ATC) classification > D DERMATOLOGICALS > D04 ANTIPRURITICS, INCL. ANTIHISTAMINES, ANESTHETICS, ETC. > D04A ANTIPRURITICS, INCL. ANTIHISTAMINES, ANESTHETICS, ETC. > D04AA Antihistamines for topical use > D04AA09 Chloropyramine
Anatomical Therapeutic Chemical (ATC) classification > R RESPIRATORY SYSTEM > R06 ANTIHISTAMINES FOR SYSTEMIC USE > R06A ANTIHISTAMINES FOR SYSTEMIC USE > R06AC Substituted ethylene diamines > R06AC03 Chloropyramine
Drug groups > Anti-allergic agent > DG01557  Histamine receptor antagonist > DG01482  Histamine receptor H1 antagonist > DG00384  Chloropyramine
Target-based classification of drugs > G Protein-coupled receptors > Rhodopsin family > Histamine > HRH1

## Comment
Phenbenzamine derivative
ATC code: D04AA09 R06AC03
Chemical structure group: DG00384

## Cross-references
CAS: 6170-42-9
PubChem: 51091981
LigandBox: D07679
NIKKAJI: J220.300F
